One carbon pool by folate in an unnamed organism
Subsystem of Model Exported from COBRA Toolbox (BioModels MODEL2408040004), a genome-scale metabolic model of an unnamed organism. It holds 9 reactions and 5 genes.

1. FOLATE15, EC 1.5.1.20
   Hydron + NADH + 5,10-Methylenetetrahydrofolate → NAD+ + 5-methyltetrahydrofolate  (cytoplasm)
   Genes: COBRAProtein326 [MELS_0858]

2. FOLATE16, EC 1.5.1.20
   Hydron + NADPH + 5,10-Methylenetetrahydrofolate → NADP+ + 5-methyltetrahydrofolate  (cytoplasm)
   Genes: COBRAProtein326 [MELS_0858]

3. FOLATE18, EC 1.5.1.5
   NADP+ + 5,10-Methylenetetrahydrofolate ⇌ NADPH + 5,10-Methenyltetrahydrofolate  (cytoplasm)
   Genes: COBRAProtein327 [MELS_0985]

4. FOLATE17, EC 3.5.4.9
   Hydron + 10-Formyltetrahydrofolate ⇌ H2O + 5,10-Methenyltetrahydrofolate  (cytoplasm)
   Genes: COBRAProtein327 [MELS_0985]

5. FOLATE23, EC 1.5.1.3
   2 Hydron + 2 NADPH + Folate → 2 NADP+ + Tetrahydrofolate  (cytoplasm)
   Genes: COBRAProtein324 [MELS_1412]

6. FOLATE19, EC 6.3.4.3
   Adenosine 5'-triphosphate + Formate + Tetrahydrofolate → Adenosine 5'-diphosphate + Orthophosphate + 10-Formyltetrahydrofolate  (cytoplasm)
   Genes: COBRAProtein328 [MELS_1837]

7. FOLATE25
   10-Formyltetrahydrofolate ⇌ 5-Formyltetrahydrofolate  (cytoplasm)

8. FOLATE14, EC 6.3.3.2
   Adenosine 5'-triphosphate + Hydron + 5-Formyltetrahydrofolate → Adenosine 5'-diphosphate + Orthophosphate + 5,10-Methenyltetrahydrofolate  (cytoplasm)
   Genes: COBRAProtein325 [MELS_1252]

9. FOLATE26, EC 1.5.1.20
   Hydron + NADPH + 5,10-Methylenetetrahydrofolate → NADP+ + 5-methyltetrahydrofolate  (cytoplasm)
   Genes: COBRAProtein326 [MELS_0858]